Organism: Homo sapiens
EC: 1.1.1.102

## Function
Catalyzes the reduction of 3-ketodihydrosphingosine (KDS) to dihydrosphingosine (DHS).

## Reactions catalysed
Sphinganine + NADPH => 3-Dehydrosphinganine + NADP

Enzyme or complex: 3-ketodihydrosphingosine reductase (KDSR, UniProt Q06136)